Possible Homo sapiens genes, matched automatically to the figure's text: RPA2, RPA3, SMARCAL1, RPA1, RAD51, ENG

Caption: A model for SMARCAL1 function at stalled replication forks. SMARCAL1 binds at the single strand/double strand junction in the replicating arm, partially through an interaction between its N terminus and the C-terminal domain of RPA32. In an ATP-dependent manner, it stabilizes base pairing between the daughter and parent strands. In the absence of SMARCAL1, incomplete daughter strands are allowed to peel off their parent strands, leading to aberrant DNA structures and replication fork instability. Following a break at the fork, the end is resected, RAD51 is loaded, and the DNA enters the homologous recombination pathway.
Paper: Identification of SMARCAL1 as a Component of the DNA Damage Response. Lisa Postow, et al. J Biol Chem. 2009 Dec 18;284(51):35951-35961. PMC2791023, FIGURE 7
Pathway figure: A model for SMARCAL1 function at stalled replication forks
